Reaction: S-adenosyl-L-homocysteine + tRNA containing 2'-O-methylguanosine = S-adenosyl-L-methionine + a guanine1207 in 16S rRNA
Not balanced or not checked.
Compounds:
- S-adenosyl-L-homocysteine (MNXM1102167; chebi:57856), C14H20N6O5S, charge 0, SMILES NC1=NC=NC2=C1N=CN2[C@@H]1O[C@H](CSCC[C@H]([NH3+])C(=O)[O-])[C@@H](O)[C@H]1O
- tRNA containing 2'-O-methylguanosine (MNXM92685; keggC:C04545), C21H32N5O20P3*2, charge 0, SMILES [*][C@@H]1O[C@H](COP(=O)(O)O[C@H]2[C@@H](OC)[C@H](N3C=NC4=C3N=C(N)NC4=O)O[C@@H]2COP(=O)(O)O[C@H]2[C@@H](O)[C@H]([*])O[C@@H]2COP(=O)(O)O)[C@@H](O)[C@H]1O
- S-adenosyl-L-methionine (MNXM1363767; chebi:59789), C15H23N6O5S, charge 1, SMILES C[S+](CC[C@H]([NH3+])C(=O)[O-])C[C@H]1O[C@@H](N2C=NC3=C2N=CN=C3N)[C@H](O)[C@@H]1O
- a guanine1207 in 16S rRNA (MNXM14033; metacycM:16S-rRNA-guanine-1207), C10H11N5O11P2*2, charge -2, SMILES [*]OP(=O)([O-])OC[C@H]1O[C@@H](N2C=NC3=C2N=C(N)NC3=O)[C@H](O)[C@@H]1OP(=O)([O-])O[*]

The same reaction in each source database:
- ModelSEED: S-Adenosyl-L-methionine + 16S-rRNA-guanine-1207 = S-Adenosyl-homocysteine + H+ + tRNA containing 2'-O-methylguanosine

Names: 27S pre-rRNA (guanosine(2922)-2'-O)-methyltransferase; tRNA (cytidine(32)/guanosine(34)-2'-O)-methyltransferase
EC numbers: 2.1.1.167 (27S pre-rRNA (guanosine(2922)-2'-O)-methyltransferase); 2.1.1.205 (tRNA (cytidine(32)/guanosine(34)-2'-O)-methyltransferase)
Source identifiers: ModelSEED rxn42003
MetaNetX MNXR184361
